ceramide degradation by α-oxidation

Organisms with evidence: Homo sapiens
Source: MetaCyc
The source copy stores no step order; order and directions below are inferred from shared metabolites.

Reaction steps:
1. a phytoceramide + oxygen + 2 ferrocytochrome b5 + 2 H+ => a (2'R)-2'-hydroxy-phytoceramide + H2O + 2 ferricytochrome b5 (EC 1.14.18.6; RXN3O-4042)
   enzyme: fatty acid 2-hydroxylase [Homo sapiens], encoded by FA2H (Q7L5A8), FA2H (O75213)
2. a (2'R)-2'-hydroxy-phytoceramide + H2O => a phytosphingosine + a (2R)-2-hydroxy even numbered straight chain 2,3,4-saturated fatty acid (EC 3.5.1.23; RXN-20504)
   no enzyme is linked to this step in the database
3. a (2R)-2-hydroxy even numbered straight chain 2,3,4-saturated fatty acid + ATP + coenzyme A => a (R)-2-hydroxy even numbered straight chain 2,3,4-saturated fatty acyl CoA + AMP + diphosphate (EC 6.2.1.-; RXN66-474)
   enzyme: straight chain (R)-2-hydroxy fatty acyl-CoA ligase, gene not recorded
4. a (R)-2-hydroxy even numbered straight chain 2,3,4-saturated fatty acyl CoA => an odd numbered straight chain 2,3,4-saturated fatty aldehyde + formyl-CoA (EC 4.1.2.63; RXN66-475)
   enzyme: straight chain (R)-2-hydroxy fatty acyl-CoA lyase [Homo sapiens], encoded by HACL1 (HSPC279); located in peroxisome
5. an odd numbered straight chain 2,3,4-saturated fatty aldehyde + NAD+ + H2O => an odd numbered straight chain 2,3,4-saturated fatty acid + NADH + 2 H+ (EC 1.2.1.3; RXN66-476)
   enzyme: straight chain fatty aldehyde dehydrogenase [Homo sapiens], encoded by ALDH3A2 (P51648); located in peroxisomal membrane, endoplasmic reticulum
6. an odd numbered straight chain 2,3,4-saturated fatty acid + ATP + coenzyme A => an odd numbered straight chain 2,3,4-saturated fatty acyl CoA + AMP + diphosphate (EC 6.2.1.3; RXN66-477)
   enzyme: straight chain fatty acyl-CoA ligase, gene not recorded
7. H2O + formyl-CoA => H+ + formate + coenzyme A (EC 3.1.2.10; FORMYL-COA-HYDROLASE-RXN)
   no enzyme is linked to this step in the database
   follows step 4

Genes (3): FA2H, HACL1, ALDH3A2

Identifier: PWY66-388
Synonyms: ceramide degradation by α-oxidation
Pathway class: Ceramide and Sphingolipid Recycling and Degradation
Expected taxonomic range: Metazoa
Key reactions: straight chain (R)-2-hydroxy fatty acyl-CoA lyase
